Organism: Homo sapiens
Source: CollecTRI
Content: signed transcription factor to target gene interactions collected from curated and text-mined resources

Activated targets (5):
- HMGN1 (high mobility group nucleosome binding domain 1): ExTRI (sign from the factor's usual mode); PMID 14621294
- SNCA (synuclein alpha): ExTRI (sign from the factor's usual mode); PMID 19549071
- COL2A1 (collagen type II alpha 1 chain): ExTRI, GEREDB, NTNU curated; PMID 20940257, 24155663
- COL11A2 (collagen type XI alpha 2 chain): GEREDB; PMID 20940257
- ACAN (aggrecan): GEREDB; PMID 20940257

Transcription factor: ZNF219 (zinc finger protein 219)
